Organism: Rattus norvegicus

Receptors in cell-cell communication lists:
1. Agtr1a: listed by ConnectomeDB2025; PMID 10193788, 12006574, 15930094, 17138938, 21464395, 2775266, 10993080, 37540598
2. Agtr2 (Type-2 angiotensin II receptor): listed by ConnectomeDB2025; inferred from the human pair; PMID 17138938, 21464395, 2775266, 37540598, 8185599
3. Lrp2 (Low-density lipoprotein receptor-related protein 2): listed by ConnectomeDB2025; inferred from the human pair; PMID 15467006
4. Mas1 (Proto-oncogene Mas): listed by ConnectomeDB2025; inferred from the human pair; PMID 12829792

Ligand: Agt
Protein name: Angiotensinogen